Relations of Homo sapiens ALKBH3 in Comparative Toxicogenomics Database, through Pathway Commons
This database curates links between chemicals and genes. Its gene-to-gene pairs are inferred by rule, often only because both genes are linked to the same chemical, so the cited papers may not show a direct effect.

ALKBH3 is affected by 2-hydroxyglutaric acid [PMID 28269980]; Aflatoxin B2 alpha [PMID 30157460]; CGP 52608 [PMID 28238834]; Lactic Acid [PMID 30851411]; Resveratrol [PMID 23557933]; acrylamide [PMID 32763439]; aflatoxin B1 [PMID 27153756]; atrazine [PMID 22378314]; benzo[a]pyrene [PMID 27901495, 30157460]; bisphenol A [PMID 31601247]; copper(II) chloride [PMID 28926697]; cyclosporin A [PMID 20106945, 27989131]; fonofos [PMID 22847954]; fulvestrant [PMID 31601247]; methyl methanesulfonate [PMID 23649840]; parathion [PMID 22847954]; sunitinib [PMID 31533062]; terbufos [PMID 22847954]; tunicamycin [PMID 29453283]; valproic acid [PMID 29154799].
ALKBH3 is in a complex with RORA.